Left side:
- an N-acylsphinganine [N-acylsphinganine]: CHEBI:31488; formula C19H38NO3R, charge 0; SMILES [1*]C(=O)N[C@@H](CO)[C@H](O)CCCCCCCCCCCCCCC
- UDP-alpha-D-glucose [UDP-α-D-glucose(2−)]: CHEBI:58885; formula C15H22N2O17P2, charge -2; SMILES O=c1ccn([C@@H]2O[C@H](COP(=O)([O-])OP(=O)([O-])O[C@H]3O[C@H](CO)[C@@H](O)[C@H](O)[C@H]3O)[C@@H](O)[C@H]2O)c(=O)[nH]1
Right side:
- an N-acyl-beta-D-glucosyl-(1<->1')-sphinganine [β-D-glucosyl-(1↔1')-N-acylsphinganine]: CHEBI:82919; formula C25H48NO8R, charge 0; SMILES *C(=O)N[C@@H](CO[C@@H]1O[C@H](CO)[C@@H](O)[C@H](O)[C@H]1O)[C@H](O)CCCCCCCCCCCCCCC
- UDP [UDP(3−)]: CHEBI:58223; formula C9H11N2O12P2, charge -3; SMILES O=c1ccn([C@@H]2O[C@H](COP(=O)([O-])OP(=O)([O-])[O-])[C@@H](O)[C@H]2O)c(=O)[nH]1
- H(+) [hydron]: CHEBI:15378; formula H, charge 1; SMILES [H+]
Reaction SMILES (left to right): [1*]C(=O)N[C@@H](CO)[C@H](O)CCCCCCCCCCCCCCC.O=C1C=CN([C@@H]2O[C@H](COP(=O)([O-])OP(=O)([O-])O[C@H]3O[C@H](CO)[C@@H](O)[C@H](O)[C@H]3O)[C@@H](O)[C@H]2O)C(=O)N1>>*C(=O)N[C@@H](CO[C@@H]1O[C@H](CO)[C@@H](O)[C@H](O)[C@H]1O)[C@H](O)CCCCCCCCCCCCCCC.O=C1C=CN([C@@H]2O[C@H](COP(=O)([O-])OP(=O)([O-])[O-])[C@@H](O)[C@H]2O)C(=O)N1.[H+]
Status: approved, chemically balanced.

Literature: PMID:8567691

These participants make up RHEA:43360: an N-acylsphinganine + UDP-alpha-D-glucose = an N-acyl-beta-D-glucosyl-(1<->1')-sphinganine + UDP + H(+)
